Compound: dUDP
KEGG compound C01346
Also called: 2'-Deoxyuridine 5'-diphosphate

[Properties]
- Formula: C9H14N2O11P2
- Exact mass: 388.0073
- Mol weight: 388.16

[Reactions]
- dUDP + Thioredoxin disulfide + H2O <=> Thioredoxin + UDP (R02018, EC 1.17.4.1)
- ATP + dUMP <=> ADP + dUDP (R02098, EC 2.7.4.4, 2.7.4.9)
- dUTP + H2O <=> dUDP + Orthophosphate (R02330, EC 3.6.1.39)
- ATP + dUDP <=> ADP + dUTP (R02331, EC 2.7.4.6)

[Pathways]
- Pyrimidine metabolism (map00240)
- Metabolic pathways (map01100)
- Nucleotide metabolism (map01232)

[Modules]
- Deoxyribonucleotide biosynthesis, ADP/GDP/CDP/UDP => dATP/dGTP/dCTP/dUTP (M00053)
- Pyrimidine deoxyribonucleotide biosynthesis, UDP => dTTP (M00938)

[Classification]
- Compounds with biological roles > Nucleic acids > Nucleotides > Deoxyribonucleotides

[Cross-references]
- CAS: 4208-67-7
- PubChem: 4551
- PDB-CCD: DUD[PDBj]
- NIKKAJI: J699.272B
